# CAMK4 (calcium/calmodulin dependent protein kinase IV)

Organism: Homo sapiens
Source: iPTMnet

Substrates (phosphorylation sites) (11):
- CAMK4 (calcium/calmodulin dependent protein kinase IV): S341 (HPRD); S360 (HPRD); S12 (UniProt); S13 (UniProt); PMID 17192257, 19413330, 8702940
- CREB1 (cAMP responsive element binding protein 1): S119 (SIGNOR); PMID 12835716, 17389598
- CREBBP (CREB binding lysine acetyltransferase): S302 (HPRD); PMID 11970865
- HDAC4 (histone deacetylase 4): S467 (HPRD); S632 (HPRD); PMID 11470791, 18669648, 19651622, 20068231
- HDAC5 (histone deacetylase 5): S259 (SIGNOR); S498 (SIGNOR); PMID 11114197, 12058061
- HNRNPL (heterogeneous nuclear ribonucleoprotein L): S544 (SIGNOR); PMID 22570490
- LIMK1 (LIM domain kinase 1): T508 (neXtProt); PMID 19696021
- NOS1 (nitric oxide synthase 1): S852 (HPRD); PMID 10400690, 10874031, 12630910, 1375933
- NOVA2 (NOVA alternative splicing regulator 2): S194 (SIGNOR); S25 (SIGNOR); T27 (SIGNOR); PMID 32492405
- PHB2 (prohibitin 2): S91 (SIGNOR); PMID 21689744
- STMN1 (stathmin 1): S16 (neXtProt); S16 (SIGNOR); PMID 9154845, 7925472
